A KEGG ortholog group

Reactions catalysed:
* D-Glucose 6-phosphate <=> D-Fructose 6-phosphate (R00771)
* alpha-D-Glucose 6-phosphate <=> beta-D-Glucose 6-phosphate (R02739)
* alpha-D-Glucose 6-phosphate <=> beta-D-Fructose 6-phosphate (R02740)
* beta-D-Glucose 6-phosphate <=> beta-D-Fructose 6-phosphate (R03321)
* alpha-D-Glucose 6-phosphate <=> D-Fructose 6-phosphate (R13199)

Pathways:
* Glycolysis / Gluconeogenesis (map00010)
* Pentose phosphate pathway (map00030)
* Starch and sucrose metabolism (map00500)
* Amino sugar and nucleotide sugar metabolism (map00520)
* Metabolic pathways (map01100)
* Biosynthesis of secondary metabolites (map01110)
* Microbial metabolism in diverse environments (map01120)
* Carbon metabolism (map01200)

Modules:
* Glycolysis (Embden-Meyerhof pathway), glucose => pyruvate (M00001)
* Pentose phosphate pathway (Pentose phosphate cycle) (M00004)

Functional classification:
* Enzymes > 5. Isomerases > 5.3  Intramolecular oxidoreductases > 5.3.1  Interconverting aldoses and ketoses, and related compounds > 5.3.1.9  glucose-6-phosphate isomerase

This ortholog is glucose-6-phosphate isomerase, archaeal.
KEGG ortholog K06859
Symbol: pgi1
EC: 5.3.1.9

Cross-references:
* COG: COG2140
* GO: 0004347

References:
* Hansen T et al. Novel type of glucose-6-phosphate isomerase in the hyperthermophilic archaeon Pyrococcus furiosus. J Bacteriol 183:3428-35 (2001) doi:10.1128/JB.183.11.3428-3435.2001
